# yvyC to fliT operon

Organism: Bacillus subtilis 168
Source: SubtiWiki

Genes in order:
1. yvyC (BSU_35350): unknown
2. fliD (BSU_35340): extracytoplasmic chaperone required for polymerization of flagellin
3. fliS (BSU_35330): chaperone for flagellin export
4. fliT (BSU_35320): chaperone for FliD export

Sigma factor: sigD
